AMP biosynthesis via de novo pathway in Xylella fastidiosa (strain M12)

Class: Purine metabolism

Sub-pathway: AMP from IMP
Step 1 of 2: Adenylosuccinate synthetase, gene purA (Xfasm12_1784), UniProt B0U498, EC 6.3.4.4
  IMP + L-aspartate + GTP = N(6)-(1,2-dicarboxyethyl)-AMP + GDP + phosphate + 2 H(+) [RHEA:15753]
  Cofactors: Mg(2+)
  Location: Cytoplasm
  Function: Plays an important role in the de novo pathway of purine nucleotide biosynthesis. Catalyzes the first committed step in the biosynthesis of AMP from IMP.
  Evidence for the pathway: by sequence model
